Pcsk1n (MGI:MGI:1353431)
Organism: Mus musculus
Type: Gene Ontology causal activity model

Annotated activities:
- Pcsk1n acts causally upstream of or within response to cold [PMID 16631141]
- Pcsk1n acts causally upstream of or within peptide hormone processing [PMID 10632593]
- Pcsk1n acts causally upstream of or within response to dietary excess [PMID 16631141]
- Pcsk1n has serine-type endopeptidase inhibitor activity [PMID 10632593]
Other statements:
- Pcsk1n (located in extracellular region) [PMID 10632593]
- Pcsk1n (located in secretory granule) [PMID 10632593]
- Pcsk1n (located in trans-Golgi network) [PMID 10632593]